Organism: Homo sapiens
Source: CORUM
Cell line: HEK293T cells
Purification: coimmunoprecipitation
Reference: PMID 27932497

Subunits (4):
- WDR19 (WD repeat domain 19): WD repeat-containing protein 19
- IFT140 (intraflagellar transport 140): Intraflagellar transport protein 140 homolog
- TULP3 (TUB like protein 3): Tubby-related protein 3
- IFT122 (intraflagellar transport 122): Intraflagellar transport protein 122 homolog

Complex: Intraflagellar transport complex A TULP3-IFT122-IFT140-IFT144 subcomplex
Synonyms: TULP3-IFT122-IFT140-IFT144 subcomplex of IFT-A complex
Functions: cilium; intraciliary retrograde transport; intraciliary transport
Disease: TULP3 causes developmental defects through aberrant hedgehog signaling upon its deficiency.
